Pathway figure: Tryptophan metabolism pathway in SLS
Paper: Untargeted Metabolomic Analysis of Sjögren–Larsson Syndrome Reveals a Distinctive Pattern of Multiple Disrupted Biochemical Pathways. Hongying Daisy Dai, et al. Metabolites. 2023 Jun;13(6). PMC10301067, F4

Caption: Tryptophan metabolism pathway in SLS. Twenty-three metabolites were measured. Statistically significant metabolites in SLS are indicated by a number in parentheses corresponding to the ratio of the mean SLS to the mean control. Metabolites that lack an associated number were either not measured or did not differ between the groups. Note that oxindolylalanine (SLS/control = 0.58, Supplementary Table S2), which is a product of bacterial tryptophan metabolism in the intestine, is not shown
